Relations of Homo sapiens GYG1 in Comparative Toxicogenomics Database, through Pathway Commons
Pathway Commons computed the links between genes from records about chemicals. Many just mean that two genes share a chemical or a treatment in the cited papers.

GYG1 has its expression controlled by ESR2 [PMID 19059307]; INS [PMID 28628672]; NOG [PMID 27188386].
GYG1 has its state changed by AQP7 [PMID 11972053, 32406909]; AQP9 [PMID 11972053, 19341753, 32406909]; AS3MT [PMID 28537708, 32406909]; CTSL [PMID 23968587, 32406909]; GSTO1 [PMID 16930657, 32406909]; PNP [PMID 12928150, 19248796, 32406909]; SLCO1B1 [PMID 16479312, 32406909].
GYG1 is affected by 1-chloro-2,4-dinitrobenzene; 2,2',4,4'-Tetrabromodiphenyl ether [PMID 31675489]; 2,4,6-tribromophenol [PMID 31675489]; 2-methylcholine [PMID 21179406]; 3,3',5,5'-tetrabromobisphenol A [PMID 31675489]; 3-isobutyl-1-methyl-7H-xanthine [PMID 28628672]; 4,4'-sulfonyldiphenol [PMID 31601247]; Bisphenol B [PMID 34186270]; CGP 52608 [PMID 28238834]; N-methyl-4-phenylpyridinium [PMID 24810058]; aflatoxin B1 [PMID 27153756]; all-trans-retinoic acid [PMID 21934132, 33167477]; arsenite(3-) [PMID 32406909]; benzo[a]pyrene [PMID 27901495]; bisphenol A [PMID 31675489, 34186270, 37567409]; bisphenol F [PMID 28628672, 34186270]; copper(II) sulfate [PMID 19549813]; cyclosporin A [PMID 19770486, 20106945, 25562108]; dexamethasone [PMID 28628672]; diuron [PMID 35967413]; dorsomorphin [PMID 27188386]; doxorubicin [PMID 29385562, 29803840]; indometacin [PMID 28628672]; ivermectin [PMID 32959892]; paracetamol [PMID 17093179, 22230336, 33387578].
GYG1 is affected by phenylmercury acetate [PMID 26272509, 27188386]; raloxifene hydrochloride [PMID 19059307]; rotenone [PMID 29955902]; sunitinib [PMID 31533062]; tamoxifen [PMID 19059307]; testosterone [PMID 33359661]; triclosan [PMID 30510588]; valproic acid [PMID 15901671, 23179753, 24383497, 24935251, 25979313, 26272509 and 1 more].
GYG1 is in a complex with G3BP1; RORA.